glnK-amtB
Escherichia coli K-12 MG1655, RegulonDB 14.5

Location: 472598-474252, forward strand
Promoter sequences: the transcription start is the capital letter

Genes in order:
1. glnK (b0450): nitrogen regulatory protein PII-2
2. amtB (b0451): ammonium transporter

Transcription units:
- glnK, amtB, from promoter glnKp (sigma54), start -42 from glnK, sequence ttaacttcctgctctctttctcgtttttcatttctggcacaccgcttgcaataccttcttCgtgtagcagaaccattaccg; activated by FNR, [2Fe-2S] cluster, GadX, NtrC phosphorylated dimer; repressed by FNR, [2Fe-2S] cluster; ends at a mapped terminator. Weak evidence, PMID 8843440, 21272324, 16740928.
